Organism: Homo sapiens

Ligands in cell-cell communication lists:
- [this receptor] (Protocadherin gamma-A7): listed by CellChatDB v2, ConnectomeDB2025; PCDH signalling; cell-cell contact; inferred from the human pair; PMID 35253643, 32694982, 25171406
- SIGLEC8 (Sialic acid-binding Ig-like lectin 8): listed by Cellinker (via LIANA), NicheNet v2
- PCDHA10 (Protocadherin alpha-10): listed by NicheNet v2
- PCDHA2 (Protocadherin alpha-2): listed by NicheNet v2

Receptor: PCDHGA7
Protein name: Protocadherin gamma-A7